caryophyllene
Apis mellifera, Comparative Toxicogenomics Database, MeSH C024714

Caryophyllene results in increased activity of protein:
- HSTRPA (PMID 29445768)

Interactions in context:
- [caryophyllene results in increased activity of HSTRPA protein] which results in increased uptake of Calcium (PMID 29445768)
